Melanogenesis (SBML model, repository biomodels-net/path2models)

Organism: Homo sapiens
Annotated as: KEGG hsa04916

Model of “Melanogenesis” in “Homo sapiens (human)”
Cutaneous melanin pigment plays a critical role in camouflage, mimicry, social communication, and protection against harmful effects of solar radiation. Melanogenesis is under complex regulatory control by multiple agents. The most important positive regulator of melanogenesis is the MC1 receptor with its ligands melanocortic peptides. MC1R activates the cyclic AMP (cAMP) response-element binding protein (CREB). Increased expression of MITF and its activation by phosphorylation (P) stimulate the transcription of tyrosinase (TYR), tyrosinase-related protein 1 (TYRP1), and dopachrome tautomerase (DCT), which produce melanin. Melanin synthesis takes place within specialized intracellular organelles named melanosomes. Melanin-containing melanosomes then move from the perinuclear region to the dendrite tips and are transferred to keratinocytes by a still not well-characterized mechanism.
Original Entry
KGML comment: “Creation date: Sep 13, 2010 13:00:15 +0900 (JST)”
KGML version was: 0.71

Compartments: Melanogenesis (size 1)

Species
- DVL: symbol qual_DVL; KEGG hsa:1855; KEGG hsa:1856; KEGG hsa:1857; GeneID 1855; GeneID 1856; GeneID 1857; OMIM:601365; OMIM:602151. Original Kegg Entry Description for “DVL1, DVL, DVL1L1, MGC54245”: dishevelled, dsh homolog 1 (Drosophila) Description for “DVL2”: dishevelled, dsh homolog 2 (Drosophila) Description for “DVL3, KIAA0208”: dishevelled, dsh homolog 3 (Drosophila)
- DCT: symbol qual_DCT; KEGG hsa:1638; GeneID 1638; OMIM:191275; Ensembl ENSG00000080166; UniProt P40126 DCT; UniProt Q09GT4 DCT; hgnc HGNC:2709; EC 5.3.3.12. Original Kegg Entry Description for “DCT, TRP-2, TYRP2”: dopachrome tautomerase (dopachrome delta-isomerase, tyrosine-related protein 2) (EC:5.3.3.12)
- TYRP1: symbol qual_TYRP1; KEGG hsa:7306; GeneID 7306; OMIM:115501; Ensembl ENSG00000107165; UniProt P17643 TYRP1; hgnc HGNC:12450; EC 1.14.18.-. Original Kegg Entry Description for “TYRP1, CAS2, CATB, GP75, TRP, TYRP, b-PROTEIN”: tyrosinase-related protein 1 (EC:1.14.18.-)
- TYR: symbol qual_TYR; KEGG hsa:7299; GeneID 7299; OMIM:606933; Ensembl ENSG00000077498; UniProt P14679 TYR; hgnc HGNC:12442; EC 1.14.18.1. Original Kegg Entry Description for “TYR, CMM8, OCA1A, OCAIA, SHEP3”: tyrosinase (oculocutaneous albinism IA)
- MITF: symbol qual_MITF; KEGG hsa:4286; GeneID 4286; OMIM:156845; Ensembl ENSG00000187098; UniProt O75030 MITF; UniProt B4DJL2 MITF; UniProt E9PFN0 MITF; UniProt Q8WYR3. Original Kegg Entry Description for “MITF, MI, WS2, WS2A, bHLHe32”: microphthalmia-associated transcription factor
- PRK: symbol qual_PRK; KEGG hsa:5566; KEGG hsa:5567; KEGG hsa:5568; KEGG hsa:5613; GeneID 5566; GeneID 5567; GeneID 5568; GeneID 5613. Original Kegg Entry Description for “PRKACA, MGC102831, MGC48865, PKACA”: protein kinase, cAMP-dependent, catalytic, alpha (EC:2.7.11.11) Description for “PRKACB, DKFZp781I2452, MGC41879, MGC9320, PKACB”: protein kinase, cAMP-dependent, catalytic, beta (EC:2.7.11.11) Description for “PRKACG, KAPG, PKACg”: protein kinase, cAMP-dependent, catalytic, gamma (EC:2.7.11.11) Description for “PRKX, PKX1”: protein kinase, X-linked (EC:2.7.11.1)
- CAMK2: symbol qual_CAMK2; KEGG hsa:815; KEGG hsa:816; KEGG hsa:817; KEGG hsa:818; GeneID 815; GeneID 816; GeneID 817; GeneID 818. Original Kegg Entry Description for “CAMK2A, CAMKA, KIAA0968”: calcium/calmodulin-dependent protein kinase II alpha (EC:2.7.11.17) Description for “CAMK2B, CAM2, CAMK2, CAMKB, MGC29528”: calcium/calmodulin-dependent protein kinase II beta Description for “CAMK2D, CAMKD, DKFZp686G23119, DKFZp686I2288, MGC44911”: calcium/calmodulin-dependent protein kinase II delta (EC:2.7.11.17) Description for “CAMK2G, CAMK, CAMK-II, CAMKG, FLJ16043, MGC26678”: calcium/calmodulin-dependent protein kinase II gamma (EC:2.7.11.17)
- CALM: symbol qual_CALM; KEGG hsa:163688; KEGG hsa:51806; KEGG hsa:801; KEGG hsa:805; KEGG hsa:808; KEGG hsa:810; GeneID 163688; GeneID 51806. Original Kegg Entry Description for “CALML6, CAGLP”: calmodulin-like 6 Description for “CALML5, CLSP”: calmodulin-like 5 Description for “CALM1, CALM2, CALM3, CALML2, CAMI, DD132, PHKD, caM”: calmodulin 1 (phosphorylase kinase, delta) (EC:2.7.11.19) Description for “CALM2, CALM1, CALM3, CAMII, FLJ99410, PHKD, PHKD2”: calmodulin 2 (phosphorylase kinase, delta) (EC:2.7.11.19) Description for “CALM3, CALM1, CALM2, PHKD, PHKD3”: calmodulin 3 (phosphorylase kinase, delta) (EC:2.7.11.19) Description for “CALML3, CLP”: calmodulin-like 3
- GNA: symbol qual_GNA; KEGG hsa:2770; KEGG hsa:2771; KEGG hsa:2773; KEGG hsa:2775; GeneID 2770; GeneID 2771; GeneID 2773; GeneID 2775. Original Kegg Entry Description for “GNAI1, Gi”: guanine nucleotide binding protein (G protein), alpha inhibiting activity polypeptide 1 Description for “GNAI2, GIP, GNAI2B, H_LUCA15.1, H_LUCA16.1”: guanine nucleotide binding protein (G protein), alpha inhibiting activity polypeptide 2 Description for “GNAI3, 87U6, FLJ26559”: guanine nucleotide binding protein (G protein), alpha inhibiting activity polypeptide 3 Description for “GNAO1, DKFZp686O0962, G-ALPHA-o, GNAO”: guanine nucleotide binding protein (G protein), alpha activating activity polypeptide O
- EDNRB: symbol qual_EDNRB; KEGG hsa:1910; GeneID 1910; OMIM:131244; Ensembl ENSG00000136160; UniProt P24530 EDNRB; hgnc HGNC:3180. Original Kegg Entry Description for “EDNRB, ABCDS, ET-B, ET-BR, ETB, ETBR, ETRB, HSCR, HSCR2, WS4A”: endothelin receptor type B
- KIT: symbol qual_KIT; KEGG hsa:3815; GeneID 3815; OMIM:164920; Ensembl ENSG00000157404; UniProt P10721 KIT; hgnc HGNC:6342; EC 2.7.10.1. Original Kegg Entry Description for “KIT, C-Kit, CD117, PBT, SCFR”: v-kit Hardy-Zuckerman 4 feline sarcoma viral oncogene homolog
- Melanin: symbol qual_Melanin; KEGG C05606. Original Kegg Entry Melanin
- Tyrosine: symbol qual_Tyrosine; KEGG C00082; CHEBI:17895. Original Kegg Entry Tyrosine All given names: L-Tyrosine (S)-3-(p-Hydroxyphenyl)alanine (S)-2-Amino-3-(p-hydroxyphenyl)propionic acid Tyrosine Formula: C9H11NO3
- KITLG: symbol qual_KITLG; KEGG hsa:4254; GeneID 4254; OMIM:184745; Ensembl ENSG00000049130; UniProt P21583 KITLG; hgnc HGNC:6343. Original Kegg Entry Description for “KITLG, DKFZp686F2250, FPH2, KL-1, Kitl, MGF, SCF, SF, SHEP7, kit-ligand”: KIT ligand
- Ca2+: symbol qual_Ca2; KEGG C00076; CHEBI:29108. Original Kegg Entry Calcium ion All given names: Calcium cation Ca2+ Calcium(2+) Calcium ion Formula: Ca
- Ins(1,4,5)P3: symbol qual_Ins145P3; KEGG C01245; CHEBI:16595. Original Kegg Entry Ins(1,4,5)P3 All given names: D-myo-Inositol 1,4,5-trisphosphate 1D-myo-Inositol 1,4,5-trisphosphate Inositol 1,4,5-trisphosphate Ins(1,4,5)P3 Formula: C6H15O15P3
- Diglyceride: symbol qual_Diglyceride; KEGG C00165; CHEBI:18035. Original Kegg Entry Diglyceride All given names: Diacylglycerol Diglyceride Formula: C5H6O5R2
- FZD: symbol qual_FZD; KEGG hsa:11211; KEGG hsa:2535; KEGG hsa:7855; KEGG hsa:7976; KEGG hsa:8321; KEGG hsa:8322; KEGG hsa:8323; KEGG hsa:8324. Original Kegg Entry Description for “FZD10, CD350, FZ-10, Fz10, FzE7, hFz10”: frizzled family receptor 10 Description for “FZD2, Fz2, fz-2, fzE2, hFz2”: frizzled family receptor 2 Description for “FZD5, C2orf31, DKFZp434E2135, HFZ5, MGC129692”: frizzled family receptor 5 Description for “FZD3, Fz-3”: frizzled family receptor 3 Description for “FZD1, DKFZp564G072, FLJ95923”: frizzled family receptor 1 Description for “FZD4, CD344, EVR1, FEVR, FZD4S, Fz-4, FzE4, GPCR, MGC34390”: frizzled family receptor 4 Description for “FZD6, FZ-6, FZ6, HFZ6, NDNC10”: frizzled family receptor 6 Description for
- PLCB: symbol qual_PLCB; KEGG hsa:23236; KEGG hsa:5330; KEGG hsa:5331; KEGG hsa:5332; GeneID 23236; GeneID 5330; GeneID 5331; GeneID 5332. Original Kegg Entry Description for “PLCB1, EIEE12, FLJ45792, PI-PLC, PLC-154, PLC-I, PLC154, PLCB1A, PLCB1B”: phospholipase C, beta 1 (phosphoinositide-specific) (EC:3.1.4.11) Description for “PLCB2, FLJ38135”: phospholipase C, beta 2 (EC:3.1.4.11) Description for “PLCB3, FLJ37084”: phospholipase C, beta 3 (phosphatidylinositol-specific) (EC:3.1.4.11) Description for “PLCB4, FLJ16169, PI-PLC”: phospholipase C, beta 4 (EC:3.1.4.11)
- ASIP: symbol qual_ASIP; KEGG hsa:434; GeneID 434; OMIM:600201; Ensembl ENSG00000101440; UniProt P42127 ASIP; hgnc HGNC:745. Original Kegg Entry Description for “ASIP, AGSW, AGTI, AGTIL, ASP, MGC126092, MGC126093, SHEP9”: agouti signaling protein
- EP300: symbol qual_EP300; KEGG hsa:1387; KEGG hsa:2033; GeneID 1387; GeneID 2033; OMIM:600140; OMIM:602700; Ensembl ENSG00000005339; Ensembl ENSG00000100393. Original Kegg Entry Description for “CREBBP, CBP, KAT3A, RSTS”: CREB binding protein (EC:2.3.1.48) Description for “EP300, KAT3B, RSTS2, p300”: E1A binding protein p300
- TCF7: symbol qual_TCF7; KEGG hsa:51176; KEGG hsa:6932; KEGG hsa:6934; KEGG hsa:83439; GeneID 51176; GeneID 6932; GeneID 6934; GeneID 83439. Original Kegg Entry Description for “LEF1, DKFZp586H0919, FLJ46390, TCF10, TCF1ALPHA, TCF7L3”: lymphoid enhancer-binding factor 1 Description for “TCF7, FLJ36364, MGC47735, TCF-1”: transcription factor 7 (T-cell specific, HMG-box) Description for “TCF7L2, TCF-4, TCF4”: transcription factor 7-like 2 (T-cell specific, HMG-box) Description for “TCF7L1, TCF-3, TCF3”: transcription factor 7-like 1 (T-cell specific, HMG-box)
- GNAS: symbol qual_GNAS; KEGG hsa:2778; GeneID 2778; OMIM:139320; Ensembl ENSG00000087460; UniProt P63092 GNAS; UniProt P84996 GNAS; UniProt O95467 GNAS; UniProt Q5JWF2 GNAS. Original Kegg Entry Description for “GNAS, AHO, C20orf45, GNAS1, GPSA, GSA, GSP, MGC33735, NESP, PHP1A, PHP1B, PHP1C, POH”: GNAS complex locus
- PRKCB: symbol qual_PRKCB; KEGG hsa:5579; GeneID 5579; OMIM:176970; Ensembl ENSG00000166501; UniProt P05771 PRKCB; hgnc HGNC:9395; EC 2.7.11.13. Original Kegg Entry Description for “PRKCB, MGC41878, PKC-beta, PKCB, PRKCB1, PRKCB2”: protein kinase C, beta
- CREB: symbol qual_CREB; KEGG hsa:10488; KEGG hsa:1385; KEGG hsa:148327; KEGG hsa:64764; KEGG hsa:84699; KEGG hsa:90993; GeneID 10488; GeneID 1385. Original Kegg Entry Description for “CREB3, LUMAN, LZIP, MGC15333, MGC19782”: cAMP responsive element binding protein 3 Description for “CREB1, CREB, MGC9284”: cAMP responsive element binding protein 1 Description for “CREB3L4, AIBZIP, ATCE1, CREB3, CREB4, JAL, hJAL”: cAMP responsive element binding protein 3-like 4 Description for “CREB3L2, BBF2H7, MGC131709, MGC71006”: cAMP responsive element binding protein 3-like 2 Description for “CREB3L3, CREB-H, CREBH, MGC126553, MGC126557”: cAMP responsive element binding protein 3-like 3 Description for “CREB3L1, OASIS”: cAMP responsive element bindin
- ADCY: symbol qual_ADCY; KEGG hsa:107; KEGG hsa:108; KEGG hsa:109; KEGG hsa:111; KEGG hsa:112; KEGG hsa:113; KEGG hsa:114; KEGG hsa:115. Original Kegg Entry Description for “ADCY1, AC1”: adenylate cyclase 1 (brain) (EC:4.6.1.1) Description for “ADCY2, AC2, FLJ16822, FLJ45092, HBAC2, KIAA1060, MGC133314”: adenylate cyclase 2 (brain) (EC:4.6.1.1) Description for “ADCY3, AC3, KIAA0511”: adenylate cyclase 3 (EC:4.6.1.1) Description for “ADCY5, AC5”: adenylate cyclase 5 (EC:4.6.1.1) Description for “ADCY6, AC6, DKFZp779F075, KIAA0422”: adenylate cyclase 6 (EC:4.6.1.1) Description for “ADCY7, AC7, FLJ36387, KIAA0037”: adenylate cyclase 7 (EC:4.6.1.1) Description for “ADCY8, AC8, ADCY3, HBAC1”: adenylate cyclase 8 (brain) (EC:4.6.1.1)
- PRKC: symbol qual_PRKC; KEGG hsa:5578; KEGG hsa:5579; KEGG hsa:5582; GeneID 5578; GeneID 5579; GeneID 5582; OMIM:176960; OMIM:176970. Original Kegg Entry Description for “PRKCA, AAG6, MGC129900, MGC129901, PKC-alpha, PKCA, PRKACA”: protein kinase C, alpha Description for “PRKCB, MGC41878, PKC-beta, PKCB, PRKCB1, PRKCB2”: protein kinase C, beta Description for “PRKCG, MGC57564, PKC-gamma, PKCC, PKCG, SCA14”: protein kinase C, gamma (EC:2.7.11.13)
- GSK3B: symbol qual_GSK3B; KEGG hsa:2932; GeneID 2932; OMIM:605004; Ensembl ENSG00000082701; UniProt P49841 GSK3B; UniProt Q6FI27; hgnc HGNC:4617; EC 2.7.11.26. Original Kegg Entry Description for “GSK3B”: glycogen synthase kinase 3 beta
- CTNNB1: symbol qual_CTNNB1; KEGG hsa:1499; GeneID 1499; OMIM:116806; Ensembl ENSG00000168036; UniProt P35222 CTNNB1; hgnc HGNC:2514. Original Kegg Entry Description for “CTNNB1, CTNNB, DKFZp686D02253, FLJ25606, FLJ37923”: catenin (cadherin-associated protein), beta 1, 88kDa
- POMC: symbol qual_POMC; KEGG hsa:5443; GeneID 5443; OMIM:176830; Ensembl ENSG00000115138; UniProt P01189 POMC; UniProt Q53T23 POMC; UniProt Q6FHC8; hgnc HGNC:9201. Original Kegg Entry Description for “POMC, ACTH, CLIP, LPH, MSH, NPP, POC”: proopiomelanocortin
- GNA: symbol qual_GNA_1; KEGG hsa:2775; KEGG hsa:2776; GeneID 2775; GeneID 2776; OMIM:139311; OMIM:600998; Ensembl ENSG00000087258; Ensembl ENSG00000156052. Original Kegg Entry Description for “GNAO1, DKFZp686O0962, G-ALPHA-o, GNAO”: guanine nucleotide binding protein (G protein), alpha activating activity polypeptide O Description for “GNAQ, G-ALPHA-q, GAQ”: guanine nucleotide binding protein (G protein), q polypeptide
- MC1R: symbol qual_MC1R; KEGG hsa:4157; GeneID 4157; OMIM:155555; Ensembl ENSG00000258839; UniProt Q01726 MC1R; UniProt Q1JUL4; hgnc HGNC:6929. Original Kegg Entry Description for “MC1R, CMM5, MGC14337, MSH-R, SHEP2”: melanocortin 1 receptor (alpha melanocyte stimulating hormone receptor)
- WNT: symbol qual_WNT; KEGG hsa:51384; KEGG hsa:54361; KEGG hsa:7471; KEGG hsa:7472; KEGG hsa:7473; KEGG hsa:7474; KEGG hsa:7475; KEGG hsa:7476. Original Kegg Entry Description for “WNT16”: wingless-type MMTV integration site family, member 16 Description for “WNT4, SERKAL, WNT-4”: wingless-type MMTV integration site family, member 4 Description for “WNT1, INT1”: wingless-type MMTV integration site family, member 1 Description for “WNT2, INT1L1, IRP”: wingless-type MMTV integration site family member 2 Description for “WNT3, INT4, MGC131950, MGC138321, MGC138323”: wingless-type MMTV integration site family, member 3 Description for “WNT5A, hWNT5A”: wingless-type MMTV integration site family, member 5A Description for “WNT6”: wingless-t
- MAPK: symbol qual_MAPK; KEGG hsa:5594; KEGG hsa:5595; GeneID 5594; GeneID 5595; OMIM:176948; OMIM:601795; Ensembl ENSG00000100030; Ensembl ENSG00000102882. Original Kegg Entry Description for “MAPK1, ERK, ERK2, ERT1, MAPK2, P42MAPK, PRKM1, PRKM2, p38, p40, p41, p41mapk”: mitogen-activated protein kinase 1 Description for “MAPK3, ERK-1, ERK1, ERT2, HS44KDAP, HUMKER1A, MGC20180, P44ERK1, P44MAPK, PRKM3, p44-ERK1, p44-MAPK”: mitogen-activated protein kinase 3
- MAP2K: symbol qual_MAP2K; KEGG hsa:5604; KEGG hsa:5605; GeneID 5604; GeneID 5605; OMIM:176872; OMIM:601263; Ensembl ENSG00000169032; Ensembl ENSG00000126934. Original Kegg Entry Description for “MAP2K1, MAPKK1, MEK1, MKK1, PRKMK1”: mitogen-activated protein kinase kinase 1 (EC:2.7.12.2) Description for “MAP2K2, FLJ26075, MAPKK2, MEK2, MKK2, PRKMK2”: mitogen-activated protein kinase kinase 2 (EC:2.7.12.2)
- RAF1: symbol qual_RAF1; KEGG hsa:5894; GeneID 5894; OMIM:164760; Ensembl ENSG00000132155; UniProt P04049 RAF1; hgnc HGNC:9829; EC 2.7.11.1. Original Kegg Entry Description for “RAF1, CRAF, NS5, Raf-1, c-Raf”: v-raf-1 murine leukemia viral oncogene homolog 1
- NRAS: symbol qual_NRAS; KEGG hsa:3265; KEGG hsa:3845; KEGG hsa:4893; GeneID 3265; GeneID 3845; GeneID 4893; OMIM:190020; OMIM:190070. Original Kegg Entry Description for “HRAS, C-BAS/HAS, C-H-RAS, C-HA-RAS1, CTLO, H-RASIDX, HAMSV, HRAS1, K-RAS, N-RAS, RASH1”: v-Ha-ras Harvey rat sarcoma viral oncogene homolog Description for “KRAS, C-K-RAS, K-RAS2A, K-RAS2B, K-RAS4A, K-RAS4B, KI-RAS, KRAS1, KRAS2, NS, NS3, RASK2”: v-Ki-ras2 Kirsten rat sarcoma viral oncogene homolog Description for “NRAS, ALPS4, N-ras, NRAS1, NS6”: neuroblastoma RAS viral (v-ras) oncogene homolog
- EDN1: symbol qual_EDN1; KEGG hsa:1906; GeneID 1906; OMIM:131240; Ensembl ENSG00000078401; UniProt P05305 EDN1; UniProt Q6FH53; hgnc HGNC:3176. Original Kegg Entry Description for “EDN1, ET1, HDLCQ7, PPET1”: endothelin 1
- Wnt signaling pathway: symbol qual_Wnt_signaling_pathway; KEGG hsa04310; GO:0016055. Original Kegg Entry Wnt signaling pathway - Homo sapiens (human)
- Tyrosine metabolism: symbol qual_Tyrosine_metabolism; KEGG hsa00350; GO:0006570. Original Kegg Entry Tyrosine metabolism - Homo sapiens (human)
- Melanoma: symbol qual_Melanoma; KEGG hsa05218. Original Kegg Entry Melanoma - Homo sapiens (human)
- MAPK signaling pathway: symbol qual_MAPK_signaling_pathway; KEGG hsa04010. Original Kegg Entry MAPK signaling pathway - Homo sapiens (human)
- cAMP: symbol qual_cAMP; KEGG C00575; CHEBI:17489. Original Kegg Entry cAMP All given names: 3',5'-Cyclic AMP Cyclic adenylic acid Cyclic AMP Adenosine 3',5'-phosphate Adenosine 3',5'-cyclic phosphate cAMP Formula: C10H12N5O6P
- undefined: symbol qual_undefined; KEGG hsa:1387; KEGG hsa:2033; KEGG hsa:10488; KEGG hsa:1385; KEGG hsa:148327; KEGG hsa:64764; KEGG hsa:84699; KEGG hsa:90993. Original Kegg Entry This species is a group, consisting of 2 components: EP300 CREB

Logical rules
- MC1R: 
   inputs: POMC (activates)
- GNAS: 
   inputs: MC1R (activates)
- ADCY: 
   inputs: GNAS (activates)
- undefined: 
   inputs: PRK (activates)
- FZD: 
   inputs: WNT (activates)
- GNA (qual_GNA_1): 
   inputs: FZD (activates)
- DVL: 
   inputs: GNA (qual_GNA_1) (activates)
- GSK3B: 
   inputs: DVL (inhibits)
- CTNNB1: 
   inputs: GSK3B (inhibits)
- TCF7: 
   inputs: CTNNB1 (activates)
- MITF: 
   inputs: undefined (activates)
- MITF: 
   inputs: TCF7 (activates)
- TYR: 
   inputs: MITF (activates)
- TYRP1: 
   inputs: MITF (activates)
- DCT: 
   inputs: MITF (activates)
- KIT: 
   inputs: KITLG (activates)
- NRAS: 
   inputs: KIT (activates)
- RAF1: 
   inputs: NRAS (activates)
- MAP2K: 
   inputs: RAF1 (activates)
- MAPK: 
   inputs: MAP2K (activates)
- MITF: 
   inputs: MAPK (activates)
- EDNRB: 
   inputs: EDN1 (activates)
- GNA (qual_GNA): 
   inputs: EDNRB (activates)
- PLCB: 
   inputs: GNA (qual_GNA) (activates)
- CAMK2: 
   inputs: CALM (activates)
- PRK: 
   inputs: PRKC (regulates)
- TYR: 
   inputs: PRKCB (activates)
- Melanin: 
   inputs: Tyrosine (regulates)
- CALM: 
   inputs: PLCB (regulates)
- PRKC: 
   inputs: PLCB (regulates)
- MC1R: 
   inputs: ASIP (inhibits)